RHEA:86495: luteolin + reduced [NADPH--hemoprotein reductase] + O2 = tricetin + oxidized [NADPH--hemoprotein reductase] + H2O + H(+)

Left side:
- luteolin [luteolin-7-olate]: CHEBI:57545; formula C15H9O6, charge -1; SMILES O=c1cc(-c2ccc(O)c(O)c2)oc2cc([O-])cc(O)c12
- reduced [NADPH--hemoprotein reductase]: GENERIC:11964; reactive part FMNH2 (CHEBI:57618)
- O2 [dioxygen]: CHEBI:15379; formula O2, charge 0; SMILES O=O
Right side:
- tricetin [tricetin(1-)]: CHEBI:60045; formula C15H9O7, charge -1; SMILES O=c1cc(-c2cc(O)c(O)c(O)c2)oc2cc([O-])cc(O)c12
- oxidized [NADPH--hemoprotein reductase]: GENERIC:11965; reactive part FMN (CHEBI:58210)
- H2O [water]: CHEBI:15377; formula H2O, charge 0; SMILES O
- H(+) [hydron]: CHEBI:15378; formula H, charge 1; SMILES [H+]
Reaction SMILES (left to right): O=C1C=C(C2=CC=C(O)C(O)=C2)OC2=CC([O-])=CC(O)=C12.CC1=C(C)C=C2C(=C1)NC1=C(NC(=O)NC1=O)N2C[C@H](O)[C@H](O)[C@H](O)COP(=O)([O-])[O-].O=O>>O=C1C=C(C2=CC(O)=C(O)C(O)=C2)OC2=CC([O-])=CC(O)=C12.CC1=C(C)C=C2C(=C1)/N=C1/C(=O)[N-]C(=O)N=C1N2C[C@H](O)[C@H](O)[C@H](O)COP(=O)([O-])[O-].[H]O[H].[H+]
Status: approved, chemically balanced.
Cross-references: KEGG R10260
Specific form of: a 3'-hydroxy,5'-unsubstituted flavanone + reduced [NADPH--hemoprotein reductase] + O2 = a 3',5'-dihydroxyflavanone + oxidized [NADPH--hemoprotein reductase] + H2O + H(+) (RHEA:18797)

Enzymes curated in Swiss-Prot (6 proteins, 5 organisms):
- Petunia hybrida (Petunia): CYP75A1, Flavonoid 3',5'-hydroxylase 1 (P48418; physiological direction left-to-right; experimental; PMID:10476065); CYP75A3, Flavonoid 3',5'-hydroxylase 2 (P48419; physiological direction left-to-right; by similarity)
- Campanula medium (Canterbury bells): CYP75A6, Flavonoid 3',5'-hydroxylase (O04773; physiological direction left-to-right; by similarity)
- Eustoma russellianum (Showy prairie gentian) (Eustoma grandiflorum): CYP75A5, Flavonoid 3',5'-hydroxylase (Q96418; physiological direction left-to-right; by similarity)
- Gentiana triflora (Clustered gentian): CYP75A4, Flavonoid 3',5'-hydroxylase (Q96581; physiological direction left-to-right; by similarity)
- Solanum melongena (Eggplant) (Aubergine): CYP75A2, Flavonoid 3',5'-hydroxylase (P37120; physiological direction left-to-right; by similarity)

Literature: PMID:10476065
